Dinucleoside Phosphates
Homo sapiens, Comparative Toxicogenomics Database, MeSH D015226

Effects on cell and tissue processes:
- [epigallocatechin gallate affects regulation of cellular metabolic process] which results in decreased abundance of Dinucleoside Phosphates, in HT29 Cells (PMID 32512070)
